MNXR205425: reaction in the MetaNetX namespace

Reaction: (S)-carnitine (MNXM1105736) [side 1] + arachidonoyl-L-carnitine (MNXM42492) [side 2] = (S)-carnitine (MNXM1105736) [side 2] + arachidonoyl-L-carnitine (MNXM42492) [side 1]
Mass and charge balanced. Transport between compartments.
Compounds:
- (S)-carnitine (MNXM1105736; chebi:11060), C7H15NO3, charge 0, SMILES C[N+](C)(C)C[C@@H](O)CC(=O)[O-]
- arachidonoyl-L-carnitine (MNXM42492; chebi:189711), C27H45NO4, charge 0, SMILES CCCCC/C=C\C/C=C\C/C=C\C/C=C\CCCC(=O)O[C@H](CC(=O)[O-])C[N+](C)(C)C

The same reaction in each source database:
- VMH HMR_2718: L-Carnitine [mitochondrion] + Eicosatetranoyl carnitine [cytosol] => L-Carnitine [cytosol] + Eicosatetranoyl carnitine [mitochondrion]
- VMH HMR_2757: L-Carnitine [cytosol] + C20:4 carnitine [mitochondrion] => L-Carnitine [mitochondrion] + C20:4 carnitine [cytosol]
- VMH HMR_2863: L-Carnitine [endoplasmic reticulum] + Eicosatetranoyl carnitine [cytosol] => L-Carnitine [cytosol] + Eicosatetranoyl carnitine [endoplasmic reticulum]
- VMH r1007: L-Carnitine [cytosol] + C20:4 carnitine [endoplasmic reticulum] => C20:4 carnitine [cytosol] + L-Carnitine [endoplasmic reticulum]
- VMH r1008: L-Carnitine [cytosol] + C20:4 carnitine [peroxisome] => C20:4 carnitine [cytosol] + L-Carnitine [peroxisome]
